MNXR112241: (25S)-3alpha,7alpha,12alpha-trihydroxy-5beta-cholestan-26-oyl-CoA:acceptor 24,25-oxidoreductase

Reaction: Reduced acceptor + (24E)-3alpha,7alpha,12alpha-trihydroxy-5beta-cholest-24-en-26-oyl-CoA = (25S)-3alpha,7alpha,12alpha-trihydroxy-5beta-cholestan-26-oyl-CoA + Acceptor
Not balanced or not checked.
EC numbers: 1.17.99.3 (3alpha,7alpha,12alpha-trihydroxy-5beta-cholestanoyl-CoA 24-hydroxylase)

The same reaction in each source database:
- KEGG R08735 ((25S)-3alpha,7alpha,12alpha-trihydroxy-5beta-cholestan-26-oyl-CoA:acceptor 24,25-oxidoreductase): (25S)-3alpha,7alpha,12alpha-Trihydroxy-5beta-cholestan-26-oyl-CoA + Acceptor <=> (24E)-3alpha,7alpha,12alpha-Trihydroxy-5beta-cholest-24-enoyl-CoA + Reduced acceptor
